Organism: Mus musculus
Source: UbiBrowser, known E3 ligase substrates

Substrates (1):
- Stat1 (signal transducer and activator of transcription 1): PMID 32123171

E3 family: Other
E3 ubiquitin ligase: Otulin (OTU deubiquitinase with linear linkage specificity)
